szy-15 (WB:WBGene00077743)
GO-CAM causal activity model. Organism: Caenorhabditis elegans.

Annotated activities:
- WBGene00077743 acts causally upstream of or within centrosome duplication [PMID 17446307]
- WBGene00077743 acts causally upstream of or within embryo development ending in birth or egg hatching [PMID 17446307]